Organism: Homo sapiens
Source: DisGeNet, disease

Members (3):
CDKL5, GABRB3, UBE3A

Category: Angelman Syndrome